ATG2A transfers phosphatidylinositol to ATG9A vesicles for PI3P synthesis in autophagosome assembly (Human)
GO-CAM causal activity model. Organism: Homo sapiens.
Curated with GO AI HUB. ATG2A transfers phosphatidylinositol (PI) from the ER into ATG9A compartments, where the PI3KC3-C1 complex converts it to PI3P; PI3P-activated WIPI4 and membrane-bound LC3B bind ATG2A and enhance its lipid transfer, a positive feedback loop in autophagosome assembly (PMID:42816491).

Activities in causal order:
1. 1-phosphatidylinositol-3-kinase activity, enabled by phosphatidylinositol 3-kinase complex, class III, type I (made of ATG14, BECN1, PIK3C3, PIK3R4) [direct assay: PMID 42816491]
   1-phosphatidyl-1D-myo-inositol(1-) (located in phagophore assembly site) => 1-phosphatidyl-1D-myo-inositol 3-phosphate(3-) (located in phagophore assembly site) [PMID 42816491]
   occurs in: phagophore assembly site [PMID 42816491]
   part of: autophagosome assembly [PMID 19270696]
2. protein-membrane adaptor activity, enabled by WDR45 [direct assay: PMID 31271352]
   input: ATG2A [PMID 31271352]
   occurs in: phagophore assembly site [PMID 28561066]
   part of: autophagosome assembly [PMID 28561066]
   small-molecule activator (+): 1-phosphatidyl-1D-myo-inositol 3-phosphate(3-) (located in phagophore assembly site)
   directly positively regulates (+) step 5 (ATG2A phosphatidylinositol transfer activity) [direct assay: PMID 42816491]
3. protein-membrane adaptor activity, enabled by MAP1LC3B [direct assay: PMID 42816491]
   input: ATG2A [PMID 42816491]
   occurs in: phagophore assembly site [PMID 42816491]
   part of: autophagosome assembly [PMID 42816491]
   directly positively regulates (+) step 5 (ATG2A phosphatidylinositol transfer activity) [direct assay: PMID 42816491]
4. protein-membrane adaptor activity, enabled by MOSPD3 [direct assay: PMID 42842923]
   input: ATG2A [PMID 42842923]
   occurs in: endoplasmic reticulum membrane [PMID 42842923]
   part of: autophagosome assembly [PMID 42842923]
   directly positively regulates (+) step 5 (ATG2A phosphatidylinositol transfer activity) [direct assay: PMID 42842923]
5. phosphatidylinositol transfer activity, enabled by ATG2A [direct assay: PMID 42816491]
   1-phosphatidyl-1D-myo-inositol(1-) (located in endoplasmic reticulum membrane) => 1-phosphatidyl-1D-myo-inositol(1-) (located in phagophore assembly site) [PMID 42816491]
   occurs in: mitochondria-associated endoplasmic reticulum membrane contact site [PMID 31412244]
   part of: autophagosome assembly [PMID 42816491]

Gene products: ATG14, ATG2A, BECN1, MAP1LC3B, MOSPD3, PIK3C3, PIK3R4, WDR45